Vitamin B6 metabolism in Caenorhabditis elegans
Subsystem of Yilmaz2016 - Genome scale metabolic model - Caenorhabditis elegans (iCEL1273) (BioModels MODEL1604210000), a genome-scale metabolic model of Caenorhabditis elegans. It holds 8 reactions and 2 genes.

reaction | equation | compartment | EC | gene rule | PMID
RC02493: ATP:pyridoxamine 5-phosphotransferase | ATP + Pyridoxamine → ADP + H+ + Pyridoxamine 5'-phosphate | cytosol | - | pdxk-1 [F57C9.1] | -
RC00277: Pyridoxamine-5-phosphate:oxygen oxidoreductase (deaminating) | H2O + O2 + Pyridoxamine 5'-phosphate → Hydrogen peroxide + Ammonium + Pyridoxal 5'-phosphate | cytosol | - | F57B9.1 | -
RC01909: ATP:pyridoxine 5-phosphotransferase | ATP + Pyridoxine → ADP + H+ + Pyridoxine 5'-phosphate | cytosol | - | pdxk-1 [F57C9.1] | -
RC00278: Pyridoxine 5-phosphate:oxygen oxidoreductase | O2 + Pyridoxine 5'-phosphate → Hydrogen peroxide + Pyridoxal 5'-phosphate | cytosol | - | F57B9.1 | -
RC01710: Pyridoxamine:oxygen oxidoreductase (deaminating) | Pyridoxamine + H2O + O2 → Pyridoxal + Ammonium + Hydrogen peroxide | cytosol | - | F57B9.1 | -
RC00174: ATP:pyridoxal 5-phosphotransferase | ATP + Pyridoxal → ADP + H+ + Pyridoxal 5'-phosphate | cytosol | - | pdxk-1 [F57C9.1] | -
RC01711: Pyridoxine:oxygen oxidoreductase (deaminating) | Pyridoxine + O2 → Pyridoxal + Hydrogen peroxide | cytosol | - | F57B9.1 | -
Boundary reactions, cytosol, leaves the system: Pyridoxal 5'-phosphate.